# yxbCD

Organism: Bacillus subtilis 168
Source: DBTBS 4.1

Genes
Genes Synonyms Direction Genome position Function COG ID
yxbC yxaQ - 4095915..4096907 COG2850S
yxbD yxaR - 4095356..4095835 COG0456R

Operon evidence: Northern blotting (2.3 kb transcript); downstream gene is on the opposite strand
Reference: Yoshida K, et al. (2000)
Comments: A readthrough terminator may exist downstream of yxbC, leading to a 1.1 kb transcript.

Promoters

Binding factor Regulation Location Absolute position Binding seq.(cis-element) Experimental evidence
AbrB Negative ND ND ND Hamon MA, et al. (2004): AR RT-PCR
Spo0A Positive ND ND ND Molle V, et al. (2003): GS CH

Terminator

Terminator sequence Absolute position Position from stop codon Free energy [kcal/mol] Downstream of
TAAAAGGCGCTCCTCTAAGGAAGCGCCTTTTGATCATGCGAT
     >>>>>>>>>   <<<<<<<<<<
4095332..4095353
3..24
-15.5
yxbD
